Regulated operon: mtnV
Organism: Bacillus subtilis 168
Source: DBTBS 4.1

Genes
Genes Synonyms Direction Genome position Function COG ID
ykrV mtnV + 1425641..1426837 COG0436E

Operon evidence: Northern blot (1.2 kb transcript)
Reference: Sekowska A & Danchin A (2002)

Promoters

Binding factor Regulation Location Absolute position Binding seq.(cis-element) Experimental evidence
SigA Promoter -47:+23 1425560..1425629 CAAATTTTTCTTTACTTTTTTCATTTAACCATATATGATGATGGACTATCATTTCAAGATTTTTTTAGAA Sekowska A & Danchin A (2002): PE

Terminator

No Data
